Lipoprotein biosynthesis (diacylglyceryl transfer) in Bacillus cereus (strain ZK / E33L)

Class: Protein modification

Member: Phosphatidylglycerol--prolipoprotein diacylglyceryl transferase, gene lgt (BCE33L4855), UniProt Q631J1, EC 2.5.1.145
  L-cysteinyl-[prolipoprotein] + a 1,2-diacyl-sn-glycero-3-phospho-(1'-sn-glycerol) = an S-1,2-diacyl-sn-glyceryl-L-cysteinyl-[prolipoprotein] + sn-glycerol 1-phosphate + H(+) [RHEA:56712]
  Location: Cell membrane; Multi-pass membrane protein
  Function: Catalyzes the transfer of the diacylglyceryl group from phosphatidylglycerol to the sulfhydryl group of the N-terminal cysteine of a prolipoprotein, the first step in the formation of mature lipoproteins.
  Evidence for the pathway: by sequence model
